Organism: Bacillus subtilis (strain 168)

Sub-pathway: iminoaspartate from L-aspartate (oxidase route)
Step 1 of 1: L-aspartate oxidase, gene nadB (BSU27870), UniProt P38032, EC 1.4.3.16, 1.5.99.-
  L-aspartate + O2 => iminosuccinate + H2O2 [RHEA:25876] PMID:18959769
  fumarate + L-aspartate => iminosuccinate + succinate [RHEA:30043] PMID:18959769
  Cofactors: FAD
  Location: Cytoplasm
  Evidence for the pathway: experimental (PMID:18959769, PMID:8444804)

Sub-pathway: nicotinate D-ribonucleotide from nicotinate
Step 1 of 1: Nicotinate phosphoribosyltransferase, gene pncB (BSU31750), UniProt O32090, EC 6.3.4.21
  5-phospho-alpha-D-ribose 1-diphosphate + nicotinate + ATP + H2O = nicotinate beta-D-ribonucleotide + ADP + phosphate + diphosphate [RHEA:36163]
  Evidence for the pathway: by similarity

Sub-pathway: quinolinate from iminoaspartate
Step 1 of 1: Quinolinate synthase, gene nadA (BSU27850), UniProt Q9KWZ1, EC 2.5.1.72
  iminosuccinate + dihydroxyacetone phosphate => quinolinate + phosphate + 2 H2O + H(+) [RHEA:25888] PMID:18959769
  Cofactors: [4Fe-4S] cluster
  Location: Cytoplasm
  Function: Catalyzes the condensation of iminoaspartate with dihydroxyacetone phosphate to form quinolinate.
  Evidence for the pathway: experimental (PMID:18959769)

Sub-pathway: nicotinate D-ribonucleotide from quinolinate
Step 1 of 1: Probable nicotinate-nucleotide pyrophosphorylase [carboxylating], gene nadC (BSU27860), UniProt P39666, EC 2.4.2.19
  nicotinate beta-D-ribonucleotide + CO2 + diphosphate = quinolinate + 5-phospho-alpha-D-ribose 1-diphosphate + 2 H(+) [RHEA:12733]

Sub-pathway: deamido-NAD(+) from nicotinate D-ribonucleotide
Step 1 of 1: Nicotinate-nucleotide adenylyltransferase, gene nadD (BSU25640), UniProt P54455, EC 2.7.7.18
  nicotinate beta-D-ribonucleotide + ATP + H(+) = deamido-NAD(+) + diphosphate [RHEA:22860]

Sub-pathway: NAD(+) from deamido-NAD(+) (ammonia route)
Step 1 of 1: NH(3)-dependent NAD(+) synthetase, gene nadE (BSU03130), UniProt P08164, EC 6.3.1.5
  deamido-NAD(+) + NH4(+) + ATP = AMP + diphosphate + NAD(+) + H(+) [RHEA:21188] PMID:7890752
  Evidence for the pathway: experimental (PMID:7890752)

Pathway: NAD(+) biosynthesis (cofactor biosynthesis) in Bacillus subtilis (strain 168).
